Protein: Ctcf (CCCTC-binding factor)
Species: Mus musculus
Database: PhosphoSitePlus regulatory sites
Protein type: C2H2-type zinc finger protein; Transcription factor; Tumor suppressor
UniProt: Q61164

Modified sites with a known effect (2):
- K74 sumoylation: DPTLLQMkTEVMEGT | process: transcription, inhibited | PMID 19029252
- K698 sumoylation: ENIIVEVkKEPDAEP | process: transcription, inhibited | PMID 19029252
